Characterised fungal biosynthetic genes: verlamelin A (FunBGCs)

Organism: Lecanicillium sp. HF627

Genes, in cluster order
- vlmA (BAO73253.1): fatty acid hydroxylase VlmA

References: PMID 24848421